Pathway: CTP biosynthesis via de novo pathway
Organism: Burkholderia pseudomallei (strain 1106a)

Class: Pyrimidine metabolism

Sub-pathway: UDP from UMP (UMPK route)
Step 1 of 1: Uridylate kinase, gene pyrH (BURPS1106A_2491), UniProt A3NWM9, EC 2.7.4.22
  UMP + ATP = UDP + ADP [RHEA:24400]
  Regulation: Inhibited by UTP.
  Location: Cytoplasm
  Evidence for the pathway: by sequence model
